IGKV2D-40: pathway-derived functional interactions
Reactome functional interaction network. Organism: Homo sapiens.

- IGKV2D-40 acts on [catalysis, same complex, shared input] VAV2, VAV3.
- IGKV2D-40 acts on [catalysis] C2, C4A, C4B, GAB2, GRAP2, ITK, LAT, LAT2, LCP2, PRKCQ, RAC1, SHC1, TEC.
- IGKV2D-40 acts on and is acted on by [activation, catalysis, same complex, shared input] C1QA, C1QB, C1QC.
- IGKV2D-40 acts on and is acted on by [catalysis, same complex, shared input] BLNK, BTK, CD247, CD3G, CD79A, CD79B, FCGR1A, FCGR2A, FCGR3A, GRB2, IGHD, IGHG1, IGHG2, IGHG3, IGHG4, IGHM, IGHV, IGHV1-2, IGHV1-46, IGHV1-69, IGHV2-5, IGHV2-70, IGHV3-11, IGHV3-13, IGHV3-23, IGHV3-30, IGHV3-33, IGHV3-48, IGHV3-53, IGHV3-7, IGHV3-9, IGHV4-34, IGHV4-39, IGHV4-59, IGHV7-81, IGKC, NCK1, PLCG1, PLCG2, SH3KBP1, SOS1, VAV1.
- IGKV2D-40 acts on and is acted on by [catalysis, shared input] IGKV1-12, IGKV1-16, IGKV1-17, IGKV1-33, IGKV1-39, IGKV1-5, IGKV1D-12, IGKV1D-16, IGKV2-29, IGKV2-30, IGKV2D-28, IGKV2D-30, IGKV3-11, IGKV3-15, IGKV3-20, IGKV3D-20, IGKV4-1, IGKV5-2, IGLC1, IGLC2, IGLC3, IGLC6, IGLC7, IGLV, IGLV1-40, IGLV1-44, IGLV1-47, IGLV1-51, IGLV2-11, IGLV2-14, IGLV2-23, IGLV2-8, IGLV3-1, IGLV3-19, IGLV3-21, IGLV3-25, IGLV3-27, IGLV6-57, IGLV7-43, V1-11, V1-13, V1-16, V1-20, V1-3, V1-5, V1-7, V1-9, V2-11, V2-15, V2-17, V2-19, V2-8, V3-2, V3-3, V3-4, V4-1, V4-2, V4-6, V5-1, V5-4, V5-6.
- IGKV2D-40 inhibits (-) and is acted on by [catalysis, inhibition, same complex] LYN.
- IGKV2D-40 inhibits (-) and is acted on by [catalysis, inhibition] BLK, FYN.
- IGKV2D-40 is acted on by [activation] CRP.
- IGKV2D-40 is acted on by [catalysis, inhibition, same complex, shared input] SYK.
- IGKV2D-40 is acted on by [catalysis] FGR, HCK, SRC, YES1.
- IGKV2D-40 is functionally linked, without direction, to [same complex, same reaction, shared input] CD22, PTPN6.
- IGKV2D-40 is functionally linked, without direction, to [same complex, shared input] CRK, DOCK1, ELMO1, ELMO2, FCAMR, FCER1A, FCER1G, FCGR2B, MS4A2, PIK3CA, PIK3CB, PIK3R1, PIK3R2, SERPING1.
- IGKV2D-40 is functionally linked, without direction, to [same complex] AMBP, C1R, C1S, IGHA1, IGHA2, IGHE, JCHAIN.
- IGKV2D-40 is functionally linked, without direction, to [shared input] ACTR2, ACTR3, ARPC1A, ARPC1B, ARPC2, ARPC3, ARPC4, ARPC5, MYH2, MYO1C.